Relations of Homo sapiens NAALAD2 in Comparative Toxicogenomics Database, through Pathway Commons
Pathway Commons computed the links between genes from records about chemicals. Many just mean that two genes share a chemical or a treatment in the cited papers.

NAALAD2 has its expression controlled by NOG [PMID 27188386]; RGS2 [PMID 34170685].
NAALAD2 is affected by 4-nonylphenol [PMID 23626723]; 4-tert-octylphenol [PMID 23626723]; CGP 52608 [PMID 28238834]; N(alpha)-methyl-L-tryptophan [PMID 31054353]; acrylamide [PMID 32763439]; aflatoxin B1 [PMID 27153756]; aflatoxin M1 [PMID 30928695]; aristolochic acid A [PMID 33212167]; benzo[a]pyrene [PMID 20106945, 27901495]; beta-naphthoflavone [PMID 32858204]; bis(2-ethylhexyl) phthalate [PMID 31163220]; bisphenol A [PMID 31601247]; copper(II) sulfate [PMID 19549813]; cyclosporin A [PMID 20106945, 25562108]; dicrotophos [PMID 28302478]; dorsomorphin [PMID 27188386]; entinostat [PMID 26272509, 27188386]; folic acid [PMID 21867686]; fulvestrant [PMID 31601247]; mercury dichloride [PMID 27188386]; methylmercury chloride [PMID 23179753, 23458150, 27188386, 28001369]; nickel atom [PMID 25583101]; paracetamol [PMID 29067470]; perfluorooctanoic acid [PMID 26879310]; quercetin [PMID 21632981].
NAALAD2 is affected by silicon dioxide [PMID 25351596]; trichostatin A [PMID 24935251, 26272509, 27188386]; urethane [PMID 28818685]; valproic acid [PMID 23179753, 24383497, 24935251, 26272509, 27188386, 28001369].
NAALAD2 is in a complex with RORA.